Co(I)-[methylated-thiol-specific corrinoid protein] + methanethiol = methyl-Co(III)-[methylated-thiol-specific corrinoid protein] + hydrogen sulfide
Rhea reaction RHEA:47188

Left side:
- Co(I)-[methylated-thiol-specific corrinoid protein]: GENERIC:11761; reactive part Co(+) (CHEBI:85033)
- methanethiol: CHEBI:16007; formula CH4S, charge 0; SMILES CS
Right side:
- methyl-Co(III)-[methylated-thiol-specific corrinoid protein]: GENERIC:11762; reactive part methyl-Co(III) (CHEBI:85035)
- hydrogen sulfide [hydrosulfide]: CHEBI:29919; formula HS, charge -1; SMILES [SH-]
Reaction SMILES (left to right): [Co+].CS>>C[Co+2].[H][S-]
Status: approved, chemically balanced.
Cross-references: MetaCyc RXN-8128; KEGG R10001
Comment: RHEA:47188 part of RHEA:32667 As the precise nature of the corrinoid is not known, it has not been included in the reactive part of the [methylated-thiol-specific corrinoid protein] macromolecule.

Literature: PMID:9371433, PMID:11073950, PMID:8932317
